Nucleic acid degradation in Mus musculus
Subsystem of iMM1415, a genome-scale metabolic model of Mus musculus. It holds 9 reactions and 1 gene.

1. 3'-nucleotidase (AMP), lysosome (3NTD7l), EC 3.1.3.6
   3 AMP C10H12N5O7P + H2O => Adenosine + Phosphate  (lysosome)
   Genes: Acp2
   Rhea 27901, 27899; KEGG R01562; MetaNetX MNXR94935

2. 5'-nucleotidase (UMP), lysosome (NTD2l), EC 3.1.3.5
   H2O + UMP C9H11N2O9P => Phosphate + Uridine  (lysosome)
   Genes: Acp2
   Rhea 29362, 29360; KEGG R00963; MetaNetX MNXR102032

3. 5'-nucleotidase (dCMP), lysosomal (NTD3l), EC 3.1.3.5, 3.1.3.89
   DCMP C9H12N3O7P + H2O => Deoxycytidine + Phosphate  (lysosome)
   Genes: Acp2
   Rhea 29364, 29365; KEGG R01664; MetaNetX MNXR102033

4. 5'-nucleotidase (CMP), lysosome (NTD4l), EC 3.1.3.5, 3.1.3.91
   CMP C9H12N3O8P + H2O => Cytidine + Phosphate  (lysosome)
   Genes: Acp2
   Rhea 29370, 29368; KEGG R00511; MetaNetX MNXR102034

5. 5'-nucleotidase (dTMP), lysosomal (NTD5l), EC 3.1.3.35, 3.1.3.89, 3.1.3.5
   DTMP C10H13N2O8P + H2O => Phosphate + Thymidine C10H14N2O5  (lysosome)
   Genes: Acp2
   Rhea 11081, 11083; KEGG R01569; MetaNetX MNXR102035

6. 5'-nucleotidase (dAMP), lysosome (NTD6l), EC 3.1.3.5, 3.1.3.89
   DAMP C10H12N5O6P + H2O => Deoxyadenosine + Phosphate  (lysosome)
   Genes: Acp2
   Rhea 29371, 29374; KEGG R02088; MetaNetX MNXR102036

7. 5'-nucleotidase (AMP), lysosome (NTD7l), EC 3.1.3.5
   AMP C10H12N5O7P + H2O => Adenosine + Phosphate  (lysosome)
   Genes: Acp2
   Rhea 29376, 29378; KEGG R00183; MetaNetX MNXR102037

8. 5'-nucleotidase (dGMP), lysosomal (NTD8l), EC 3.1.3.5, 3.1.3.89
   DGMP C10H12N5O7P + H2O => Deoxyguanosine + Phosphate  (lysosome)
   Genes: Acp2
   Rhea 29382, 29380; KEGG R01968; MetaNetX MNXR102038

9. 5'-nucleotidase (GMP), lysosome (NTD9l), EC 3.1.3.5
   GMP C10H12N5O8P + H2O => Guanosine + Phosphate  (lysosome)
   Genes: Acp2
   Rhea 27715, 27716; KEGG R01227; MetaNetX MNXR100381